Category: Notch pathway
Organism: Homo sapiens
Source: ICELLNET complex, family

Members (12):
1. CNTN1, DLK1, DLL1, DLL3, DLL4, JAG1, JAG2, MDK, NOTCH1, NOTCH2, NOTCH3, NOTCH4